Organism: Homo sapiens
Source: CORUM
Cell line: HeLa Kyoto cells
Purification: anti tag coimmunoprecipitation; coimmunoprecipitation
Reference: PMID 27871484

Subunits (2):
- MTREX (Mtr4 exosome RNA helicase): Exosome RNA helicase MTR4
- ZFC3H1 (zinc finger C3H1-type containing): Zinc finger C3H1 domain-containing protein

Complex: MTREX-ZFC3H1 complex
RNA length and polyadenylation status are biochemical parameters discriminating whether a nucleoplasmic exosome substrate is likely to be targeted by the NEXT (MTREX-RBM7-ZCCHC8 complex) or the PAXT (MTREX-ZFC3H1 complex) pathways.
Synonyms: MTR4-ZFC3H1 complex;
Functions: nucleus; RNA catabolic process
